RHEA:70363: cyanuric acid amidohydrolase

Enzyme classification: EC 3.5.2.15, cyanuric acid amidohydrolase
Equation: cyanurate + H2O = 1-carboxybiuret + H(+)
Participants:
- cyanurate [cyanuric acid]: CHEBI:38028; formula C3H3N3O3, charge 0; SMILES Oc1nc(O)nc(O)n1
- H2O [water]: CHEBI:15377; formula H2O, charge 0; SMILES O
- 1-carboxybiuret [1-carboxybiuret(1−)]: CHEBI:142864; formula C3H4N3O4, charge -1; SMILES NC(=O)NC(=O)NC(=O)[O-]
- H(+) [hydron]: CHEBI:15378; formula H, charge 1; SMILES [H+]
Reaction SMILES (left to right): OC1=NC(O)=NC(O)=N1.[H]O[H]>>NC(=O)NC(=O)NC(=O)[O-].[H+]
Status: approved, chemically balanced.
Gene Ontology function: GO:0018753 cyanuric acid amidohydrolase activity
Cross-references: MetaCyc RXN-20062; KEGG R12332
Comment: RHEA:70363 part of RHEA:14641

Enzymes curated in Swiss-Prot (14 proteins, 14 organisms):
- Azorhizobium caulinodans (strain ATCC 43989 / DSM 5975 / JCM 20966 / LMG 6465 / NBRC 14845 / NCIMB 13405 / ORS 571): AZC_3892, Cyanuric acid amidohydrolase (A8IKD2; experimental; PMID:22730121)
- Bradyrhizobium diazoefficiens (strain JCM 10833 / BCRC 13528 / IAM 13628 / NBRC 14792 / USDA 110): blr7281, Cyanuric acid amidohydrolase (Q89E06; experimental; PMID:22730121)
- Bradyrhizobium sp. (strain ORS 375): BRAO375_2640015, Cyanuric acid amidohydrolase (H0SH23; experimental; PMID:28235873)
- Ectopseudomonas oleovorans (strain CECT 5344) (Pseudomonas pseudoalcaligenes): BN5_3198, Cyanuric acid amidohydrolase (W6RJ11; experimental; PMID:28235873)
- Methylobacterium sp. (strain 4-46): M446_3816, Cyanuric acid amidohydrolase (B0UET5; experimental; PMID:22730121)
- Moorella thermoacetica (strain ATCC 39073 / JCM 9320): Moth_2120, Cyanuric acid amidohydrolase (Q2RGM7; experimental; PMID:19767460, PMID:28235873)
- Pseudomonas sp: trzD, Cyanuric acid amidohydrolase (P0A3V5; experimental; PMID:10427042, PMID:22730121)
- Pseudomonas sp. (strain ADP): atzD, Cyanuric acid amidohydrolase (P58329; experimental; PMID:11544232, PMID:12788776)
- Pseudonocardia dioxanivorans (strain ATCC 55486 / DSM 44775 / JCM 13855 / CB1190): Psed_3188, Cyanuric acid amidohydrolase (F4CUJ4; experimental; PMID:28235873)
- Rhizobium johnstonii (strain DSM 114642 / LMG 32736 / 3841) (Rhizobium leguminosarum bv. viciae): pRL100353, Cyanuric acid amidohydrolase (Q1M7F3; experimental; PMID:22730121)
- Rhizobium leguminosarum bv. trifolii (strain WSM1325): Rleg_6452, Cyanuric acid amidohydrolase (C6BAU4; experimental; PMID:28235873)
- Sarocladium sp: Cyanuric acid amidohydrolase (U3N9N6; experimental; PMID:24039269)
- Enterobacter cloacae: trzD, Cyanuric acid amidohydrolase (P0A3V4; by sequence model)
- Rhodococcus sp: Cyanuric acid amidohydrolase (H8ZKW0; by sequence model)

Literature: PMID:28345631, PMID:31181074, PMID:29523689
